Relations of Homo sapiens ASB4 in Comparative Toxicogenomics Database, through Pathway Commons
Pathway Commons computed the links between genes from records about chemicals. Many just mean that two genes share a chemical or a treatment in the cited papers.

ASB4 is affected by 2,2',4,4'-Tetrabromodiphenyl ether [PMID 19095052]; CGP 52608 [PMID 28238834]; O-methyleugenol [PMID 32234424]; Resveratrol [PMID 23557933]; aflatoxin B1 [PMID 27153756]; benzo[a]pyrene [PMID 27195522, 27901495, 32234424]; benzo[e]pyrene [PMID 30157460]; birabresib [PMID 35486664]; cadmium atom [PMID 35301059]; entinostat [PMID 27188386]; folic acid [PMID 21867686]; fulvestrant [PMID 31601247]; methapyrilene [PMID 30157460]; paracetamol [PMID 29067470]; propanal [PMID 26079696]; sodium arsenite [PMID 29301061, 36209798]; urethane [PMID 28818685]; valproic acid [PMID 23179753, 27188386].
ASB4 is in a complex with RORA.